Left side:
- (3S)-hydroxy-(6Z)-octadecenoyl-CoA [(3S,6Z)-3-hydroxyoctadec-6-enoyl-CoA(4−)]: CHEBI:232773; formula C39H64N7O18P3S, charge -4; SMILES CCCCCCCCCCC/C=C\CC[C@H](O)CC(=O)SCCNC(=O)CCNC(=O)[C@H](O)C(C)(C)COP(=O)([O-])OP(=O)([O-])OC[C@H]1O[C@@H](n2cnc3c(N)ncnc32)[C@H](O)[C@@H]1OP(=O)([O-])[O-]
- NAD(+) [NAD(1−)]: CHEBI:57540; formula C21H26N7O14P2, charge -1; SMILES NC(=O)c1ccc[n+]([C@@H]2O[C@H](COP(=O)([O-])OP(=O)([O-])OC[C@H]3O[C@@H](n4cnc5c(N)ncnc54)[C@H](O)[C@@H]3O)[C@@H](O)[C@H]2O)c1
Right side:
- 3-oxo-(6Z)-octadecenoyl-CoA [(6Z)-3-oxo-octadec-6-enoyl-CoA(4−)]: CHEBI:232774; formula C39H62N7O18P3S, charge -4; SMILES CCCCCCCCCCC/C=C\CCC(=O)CC(=O)SCCNC(=O)CCNC(=O)[C@H](O)C(C)(C)COP(=O)([O-])OP(=O)([O-])OC[C@H]1O[C@@H](n2cnc3c(N)ncnc32)[C@H](O)[C@@H]1OP(=O)([O-])[O-]
- NADH [NADH(2−)]: CHEBI:57945; formula C21H27N7O14P2, charge -2; SMILES NC(=O)C1=CN([C@@H]2O[C@H](COP(=O)([O-])OP(=O)([O-])OC[C@H]3O[C@@H](n4cnc5c(N)ncnc54)[C@H](O)[C@@H]3O)[C@@H](O)[C@H]2O)C=CC1
- H(+) [hydron]: CHEBI:15378; formula H, charge 1; SMILES [H+]
Reaction SMILES (left to right): CCCCCCCCCCC/C=C\CC[C@H](O)CC(=O)SCCNC(=O)CCNC(=O)[C@H](O)C(C)(C)COP(=O)([O-])OP(=O)([O-])OC[C@H]1O[C@@H](N2C=NC3=C2N=CN=C3N)[C@H](O)[C@@H]1OP(=O)([O-])[O-].NC(=O)C1=CC=C[N+]([C@@H]2O[C@H](COP(=O)([O-])OP(=O)([O-])OC[C@H]3O[C@@H](N4C=NC5=C4N=CN=C5N)[C@H](O)[C@@H]3O)[C@@H](O)[C@H]2O)=C1>>CCCCCCCCCCC/C=C\CCC(=O)CC(=O)SCCNC(=O)CCNC(=O)[C@H](O)C(C)(C)COP(=O)([O-])OP(=O)([O-])OC[C@H]1O[C@@H](N2C=NC3=C2N=CN=C3N)[C@H](O)[C@@H]1OP(=O)([O-])[O-].NC(=O)C1=CN([C@@H]2O[C@H](COP(=O)([O-])OP(=O)([O-])OC[C@H]3O[C@@H](N4C=NC5=C4N=CN=C5N)[C@H](O)[C@@H]3O)[C@@H](O)[C@H]2O)C=CC1.[H+]
Status: preliminary, chemically balanced.

Enzymes curated in Swiss-Prot (4 proteins, 4 organisms):
- Homo sapiens (Human): HADHA, Trifunctional enzyme subunit alpha, mitochondrial (P40939; physiological direction left-to-right; curator inference; PMID:1550553, PMID:38372965, PMID:8163672, PMID:8651282)
- Mus musculus (Mouse): Hadha, Trifunctional enzyme subunit alpha, mitochondrial (Q8BMS1; physiological direction left-to-right; by similarity)
- Rattus norvegicus (Rat): Hadha, Trifunctional enzyme subunit alpha, mitochondrial (Q64428; physiological direction left-to-right; by similarity)
- Sus scrofa (Pig): HADHA, Trifunctional enzyme subunit alpha, mitochondrial (Q29554; physiological direction left-to-right; by similarity)

Literature: PMID:26474213

These participants make up RHEA:83215: (3S)-hydroxy-(6Z)-octadecenoyl-CoA + NAD(+) = 3-oxo-(6Z)-octadecenoyl-CoA + NADH + H(+)
Gene Ontology function: GO:0016509 long-chain (3S)-3-hydroxyacyl-CoA dehydrogenase (NAD+) activity
Comment: Inferred from experimental evidence in parent RHEA:52656.
Specific form of: a long-chain (3S)-3-hydroxy fatty acyl-CoA + NAD(+) = a long-chain 3-oxo-fatty acyl-CoA + NADH + H(+) (RHEA:52656)
